RECK (reversion-inducing-cysteine-rich protein with kazal motifs)
Signalling relations curated in SPIKE. Organism: Homo sapiens.

Upstream: MYC inhibits (-) RECK by transcription regulation. MYC putative target genes [Zeller 2006, PMID 17093053]
Upstream: MIR372 inhibits (-) RECK. Luciferase activity assay [Loayza-Puch 2010, PMID 20154725]
Upstream: MIR15B inhibits (-) RECK. Luciferase activity assay [Loayza-Puch 2010, PMID 20154725]
Upstream: MIR373 inhibits (-) RECK. Luciferase activity assay [Loayza-Puch 2010, PMID 20154725]
Upstream: MIR21 inhibits (-) RECK. Luciferase activity assay [Zhang 2008, PMID 18794849] [Gabriely 2008, PMID 18591254]